Metabolic engineering in food crops to enhance ascorbic acid production: crop biofortification perspectives for human health
Metabolic engineering in food crops to enhance ascorbic acid production: crop biofortification perspectives for human health. Siddhant Chaturvedi, et al. Physiol Mol Biol Plants. 2022 Apr;28(4):871-884. PMC9016690, F2

Pictorial representation of four different pathways for L-ascorbate biosynthesis in plants. These are the L-galactose or Smirnoff-wheeler (SW) pathway, L-gulose pathway, D-glucuronic pathway/ MIOX pathway and D-galacturonic pathway
